MNXR104133: reaction in the MetaNetX namespace

Reaction: 4 CMP (MNXM1103302) + S4l2n2cdl4fn4m2masn (MNXM165136) = 4 CMP-N-acetyl-beta-neuraminate (MNXM1103953) + L2n2cdl4fn4m2masn (MNXM164878)
Not balanced or not checked.
Compounds:
- CMP (MNXM1103302; chebi:60377), C9H12N3O8P, charge -2, SMILES NC1=NC(=O)N([C@@H]2O[C@H](COP(=O)([O-])[O-])[C@@H](O)[C@H]2O)C=C1
- S4l2n2cdl4fn4m2masn (MNXM165136; biggM:s4l2n2cdl4fn4m2masn)
- CMP-N-acetyl-beta-neuraminate (MNXM1103953; chebi:57812), C20H29N4O16P, charge -2, SMILES CC(=O)N[C@H]1[C@H]([C@H](O)[C@H](O)CO)O[C@](OP(=O)([O-])OC[C@H]2O[C@@H](N3C=CC(N)=NC3=O)[C@H](O)[C@@H]2O)(C(=O)[O-])C[C@@H]1O
- L2n2cdl4fn4m2masn (MNXM164878; biggM:l2n2cdl4fn4m2masn)

The same reaction in each source database:
- BiGG S23TN17g: 4 H+ + 4 CMP C9H12N3O8P + S4l2n2cdl4fn4m2masn[g] = 4 CMP-N-acetylneuraminate + L2n2cdl4fn4m2masn[g]
